Reaction: L-selenomethionine = Activated methyl group + L-selenohomocysteine
Not balanced or not checked.
Compounds:
- L-selenomethionine (MNXM1676; chebi:62621), C5H11NO2Se, charge 0, SMILES C[Se]CC[C@H]([NH3+])C(=O)[O-]
- Activated methyl group (MNXM730259; seedM:cpd13342)
- L-selenohomocysteine (MNXM733066; chebi:84850), C4H9NO2Se, charge 0, SMILES [NH3+][C@@H](CC[SeH])C(=O)[O-]

The same reaction in each source database:
- ModelSEED: Selenomethionine = Selenohomocysteine + Activated methyl group

Names: R04774

Source identifiers: ModelSEED rxn06782
MetaNetX MNXR148975
